Propoxycaine hydrochloride (USP)
KEGG drug D02099
Also called: Ravocaine hydrochloride; Blockaine hydrochloride (TN)

Properties
- Formula: C16H26N2O3. HCl
- Exact mass: 330.1710
- Mol weight: 330.85

Efficacy
- Anesthetic (local)

Cross-references
- CAS: 550-83-4
- PubChem: 7849160
- LigandBox: D02099
- NIKKAJI: J404.397I
